XMP biosynthesis via salvage pathway in Deinococcus radiodurans (strain ATCC 13939 / DSM 20539 / JCM 16871 / CCUG 27074 / LMG 4051 / NBRC 15346 / NCIMB 9279 / VKM B-1422 / R1)

Class: Purine metabolism

Sub-pathway: XMP from xanthine
Step 1 of 1: Xanthine phosphoribosyltransferase, gene xpt (DR_1617), UniProt Q9RTY2, EC 2.4.2.22
  XMP + diphosphate = xanthine + 5-phospho-alpha-D-ribose 1-diphosphate [RHEA:10800]
  Location: Cytoplasm
  Evidence for the pathway: by sequence model
